ANTAGONISM OF TYPE I INTERFERON BY FLAVIVIRUSES
ANTAGONISM OF TYPE I INTERFERON BY FLAVIVIRUSES. Lisa Miorin, et al. Biochem Biophys Res Commun. ;492(4):587-596. PMC5626595, F1

Upon recognition of viral RNA, RIG-I and MDA5 undergo a conformational change that triggers their interaction with the adaptor protein MAVS. This in turn induces a signaling cascade that results in IRF3 and NF-kB activation and type I IFN induction (IFN-I) (A). Secreted IFN-I then functions in an autocrine and paracrine fashion leading to the activation of an antiviral state (B). Flaviviruses are able to counteract the induction of type I IFN both in a passive and active fashion. The former functions by hiding flavivirus RNA from PRRs sensing, i.e. by sequestrating dsRNA replication intermediates at the RCs. The later takes place by several mechanisms, unique among different viruses: sfRNAs prevent USP15-mediated deubiquitination of TRIM25, and subsequent RIG-I activation; the NS3 protein of WNV competes with RIG-I for binding to the chaperone 14-3-3ε; the NS4A protein of DENV sequesters MAVS to block downstream signaling events; the structural E protein of WNV inhibits RIP-1 polyubiquitination and blocks the activation of NF-kB signaling. Moreover, DENV infection triggers the release of mtDNA into the cytoplasm. Cytoplasmic mtDNA then binds to cGAS and activates downstream signaling. DENV is able to antagonize the DNA sensing pathway in two ways: the viral protease NS2B3 cleaves STING, and the NS2B protein promotes the degradation of cGAS by an autophagy-lysosome dependent mechanism. Additionally, several nonstructural proteins of both DENV (NS2B3, NS2B, NS2A, NS4A) and WNV (NS4B) have been shown to block the kinases IKKε and TBK-1, that are responsible for IRF3 activation and translocation into the nucleus.

Possible Homo sapiens genes, matched automatically to the figure's text: TRIM25, USP15, CGAS, IFNAR2, IFNAR1, MAVS, JAK1, ISG15, MX1, ATF2, IRF9, IRF3
